Pathway: tetrahydrofolate interconversion
Organism: Myxococcus xanthus (strain DK1622)

Class: One-carbon metabolism

Member: Formate--tetrahydrofolate ligase, gene fhs (MXAN_0175), UniProt Q1DFW5, EC 6.3.4.3
  (6S)-5,6,7,8-tetrahydrofolate + formate + ATP = (6R)-10-formyltetrahydrofolate + ADP + phosphate [RHEA:20221]
  Evidence for the pathway: by sequence model
Member: Bifunctional protein FolD 1, gene folD1 (MXAN_2226), UniProt Q1DA76, EC 1.5.1.5, 3.5.4.9
  (6R)-5,10-methylene-5,6,7,8-tetrahydrofolate + NADP(+) = (6R)-5,10-methenyltetrahydrofolate + NADPH [RHEA:22812]
  (6R)-5,10-methenyltetrahydrofolate + H2O = (6R)-10-formyltetrahydrofolate + H(+) [RHEA:23700]
  Function: Catalyzes the oxidation of 5,10-methylenetetrahydrofolate to 5,10-methenyltetrahydrofolate and then the hydrolysis of 5,10-methenyltetrahydrofolate to 10-formyltetrahydrofolate.
  Evidence for the pathway: by sequence model
Member: Bifunctional protein FolD 2, gene folD2 (MXAN_3032), UniProt Q1D7Y2, EC 1.5.1.5, 3.5.4.9
  (6R)-5,10-methylene-5,6,7,8-tetrahydrofolate + NADP(+) = (6R)-5,10-methenyltetrahydrofolate + NADPH [RHEA:22812]
  (6R)-5,10-methenyltetrahydrofolate + H2O = (6R)-10-formyltetrahydrofolate + H(+) [RHEA:23700]
  Evidence for the pathway: by sequence model
Member: Serine hydroxymethyltransferase, gene glyA (MXAN_4766), UniProt Q1D345, EC 2.1.2.1
  (6R)-5,10-methylene-5,6,7,8-tetrahydrofolate + glycine + H2O = (6S)-5,6,7,8-tetrahydrofolate + L-serine [RHEA:15481]
  Cofactors: pyridoxal 5'-phosphate
  Location: Cytoplasm
  Evidence for the pathway: by sequence model
